Organism: Homo sapiens

Regulation collected from pathway and interaction resources:
- TTBK2 (Tau-tubulin kinase 2) inhibits [this gene product] [SIGNOR; PMID 30375385]
- ESR1 (Estrogen receptor) regulates transcription of [this gene product] [HTRIdb; PMID 18414489]
- Binding partners, no direction known: YWHAG [IntAct, SPIKE; PMID 20936779]; YWHAZ [HINT, SPIKE; PMID 35271311, 20936779]

Intercellular roles and location: intracellular

Target: MPHOSPH9
Identifier: Q99550
Protein name: M-phase phosphoprotein 9